Ortholog: immunoglobulin G-binding protein Sbi
KEGG ortholog K14197
Symbol: sbi

Pathways
Staphylococcus aureus infection (map05150)

Cross-references
GO: 0019864

References
Atkins KL et al. S. aureus IgG-binding proteins SpA and Sbi: host specificity and mechanisms of immune complex formation. Mol Immunol 45:1600-11 (2008) doi:10.1016/j.molimm.2007.10.021
Haupt K et al. The Staphylococcus aureus protein Sbi acts as a complement inhibitor and forms a tripartite complex with host complement Factor H and C3b. PLoS Pathog 4:e1000250 (2008) doi:10.1371/journal.ppat.1000250
